SGO1 (shugoshin-like 1 (S. pombe))
Signalling relations curated in SPIKE. Organism: Homo sapiens.

Member of: shugoshin (family)
Upstream: NEK2 activates (+) SGO1 by phosphorylation [Fu 2007, PMID 17621308]
Interacts with: PPM1A (Y2H) [PMID 17145710]; PPP2R5D (Y2H) [PMID 17145710]; PPP2R5A (Y2H) [PMID 17145710]; PPP2CA (Y2H) [PMID 17145710]